MNXR97728: Dolichyl-phosphate beta-D-mannosyltransferase

Reaction: GDP + Dolichyl phosphate D mannose = GDP-alpha-D-mannose + Dolichol phosphate
Not balanced or not checked.
Compounds:
- GDP (MNXM1103285; chebi:58189), C10H12N5O11P2, charge -3, SMILES NC1=NC2=C(N=CN2[C@@H]2O[C@H](COP(=O)([O-])OP(=O)([O-])[O-])[C@@H](O)[C@H]2O)C(=O)N1
- Dolichyl phosphate D mannose (MNXM733603; biggM:dolmanp)
- GDP-alpha-D-mannose (MNXM1104188; chebi:57527), C16H23N5O16P2, charge -2, SMILES NC1=NC2=C(N=CN2[C@@H]2O[C@H](COP(=O)([O-])OP(=O)([O-])O[C@H]3O[C@H](CO)[C@@H](O)[C@H](O)[C@@H]3O)[C@@H](O)[C@H]2O)C(=O)N1
- Dolichol phosphate (MNXM51499; hmdb:HMDB0006353), C15H29O4P, charge 0, SMILES CC(C)=CCC/C(C)=C/CCC(C)CCOP(=O)(O)O

The same reaction in each source database:
- BiGG DOLPMT (Dolichyl-phosphate beta-D-mannosyltransferase): GDP C10H12N5O11P2 + Dolichyl phosphate D mannose C21H38O9P = GDP-D-mannose + Dolichol phosphate C15H27O4P
